YdfHI two-component signal transduction system

Organism: Bacillus subtilis 168
Source: BsubCyc 2.6

Identifier: PWY8J2-17
Pathway class: Signal transduction pathways

Reaction steps:
1. ATP [cytosol] + ydfH (BSU05410) product [cell envelope (sensu Gram-positive Bacteria)] => ADP [cytosol] + ydfH (BSU05410) product [cell envelope (sensu Gram-positive Bacteria)] (RXN8J2-38)
   no enzyme is linked to this step in the database
2. ydfH (BSU05410) product [cell envelope (sensu Gram-positive Bacteria)] + ydfI (BSU05420) product [cytosol] => ydfH (BSU05410) product [cell envelope (sensu Gram-positive Bacteria)] + ydfI (BSU05420) product [cytosol] (RXN8J2-39)
   no enzyme is linked to this step in the database

Genes (2): ydfH, ydfI
